Organism: Aeromonas hydrophila subsp. hydrophila (strain ATCC 7966 / DSM 30187 / BCRC 13018 / CCUG 14551 / JCM 1027 / KCTC 2358 / NCIMB 9240 / NCTC 8049)

Member: N-acetylmuramic acid 6-phosphate etherase, gene murQ (AHA_0413), UniProt A0KFC0, EC 4.2.1.126
  N-acetyl-D-muramate 6-phosphate + H2O = N-acetyl-D-glucosamine 6-phosphate + (R)-lactate [RHEA:26410]
  Evidence for the pathway: by sequence model

Pathway: peptidoglycan recycling (cell wall biogenesis) in Aeromonas hydrophila subsp. hydrophila (strain ATCC 7966 / DSM 30187 / BCRC 13018 / CCUG 14551 / JCM 1027 / KCTC 2358 / NCIMB 9240 / NCTC 8049).
